A KEGG ortholog group

Pathways
- Biosynthesis of enediyne antibiotics (map01059)
- Metabolic pathways (map01100)
- Biosynthesis of secondary metabolites (map01110)

Modules
- 9-membered enediyne core biosynthesis, malonyl-CoA => 3-hydroxyhexadeca-4,6,8,10,12,14-hexaenoyl-ACP => 9-membered enediyne core (M00824)

Functional classification
- KEGG Orthology (KO) > Brite Hierarchies > Protein families: metabolism > Polyketide biosynthesis proteins
- Polyketide biosynthesis proteins > Polyketide tailoring proteins > Others

The ortholog described above: enediyne biosynthesis protein E11
KEGG ortholog K21167
Symbol: sgcE11, ncsE11, kedE11

References
- Liu W et al. Biosynthesis of the enediyne antitumor antibiotic C-1027. Science 297:1170-3 (2002) PMID:12183628 [sgcE11]
- Liu W et al. The neocarzinostatin biosynthetic gene cluster from Streptomyces carzinostaticus ATCC 15944 involving two iterative type I polyketide synthases. Chem Biol 12:293-302 (2005) PMID:15797213 [ncsE11]
- Lohman JR et al. Cloning and sequencing of the kedarcidin biosynthetic gene cluster from Streptoalloteichus sp. ATCC 53650 revealing new insights into biosynthesis of the enediyne family of antitumor antibiotics. Mol Biosyst 9:478-91 (2013) PMID:23360970 [kedE11]
